Muscular dystrophy, congenital hearing loss, and ovarian insufficiency syndrome
KEGG disease H02798
Category: Congenital malformation

Muscular dystrophy, congenital hearing loss, and ovarian insufficiency syndrome (MDHLO) is a rare early onset muscular dystrophy associated with sensorineural hearing loss and primary ovarian insufficiency. It has been reported that mutations in GGPS1 cause this syndrome. GGPS1 encodes an enzyme in the mevalonate pathway that is a central metabolic shuttle for the synthesis of specialized lipids.

Genes
* GGPS1 (geranylgeranyl diphosphate synthase 1)

Classification
* Human diseases in ICD-11 classification > 20 Developmental anomalies > Multiple developmental anomalies or syndromes > LD2E  Syndromes with structural anomalies due to inborn errors of metabolism

Cross-references
* ICD-11: LD2E
* OMIM: 619518

References
* Foley AR et al. GGPS1 Mutations Cause Muscular Dystrophy/Hearing Loss/Ovarian Insufficiency Syndrome. Ann Neurol 88:332-347 (2020) doi:10.1002/ana.25772
* Tucker EJ et al. Genomic sequencing highlights the diverse molecular causes of Perrault syndrome: a peroxisomal disorder (PEX6), metabolic disorders (CLPP, GGPS1), and mtDNA  maintenance/translation disorders (LARS2, TFAM). Hum Genet 139:1325-1343 (2020) doi:10.1007/s00439-020-02176-w
